Pathway: dTTP biosynthesis
Organism: Rhodopseudomonas palustris (strain BisA53)

Class: Pyrimidine metabolism

Member: Thymidylate synthase, gene thyA (RPE_2150), UniProt Q07PP0, EC 2.1.1.45
  dUMP + (6R)-5,10-methylene-5,6,7,8-tetrahydrofolate = 7,8-dihydrofolate + dTMP [RHEA:12104]
  Location: Cytoplasm
  Evidence for the pathway: by sequence model
